# la-related protein 6
KEGG ortholog K18733
Symbol: LARP6

Functional classification:
- KEGG Orthology (KO) > Brite Hierarchies > Protein families: genetic information processing > Messenger RNA biogenesis
- Messenger RNA biogenesis > Eukaryotic type > mRNA surveillance and transport factors > Transport factors > Other transport factors

Genes in model organisms:
- Homo sapiens (human): LARP6
- Mus musculus (house mouse): Larp6
- Drosophila melanogaster (fruit fly): Achl
- Rattus norvegicus (rat): Larp6
- Danio rerio (zebrafish): larp6a, larp6b

References:
- Valavanis C et al. Acheron, a novel member of the Lupus Antigen family, is induced during the programmed cell death of skeletal muscles in the moth Manduca sexta. Gene 393:101-9 (2007) doi:10.1016/j.gene.2007.01.033
